EC 1.3.8.4: isovaleryl-CoA dehydrogenase (BRENDA) (part 2 of 2)

Daschner, K.; Couee, I.; Binder, S. The mitochondrial isovaleryl-coenzyme A dehydrogenase of Arabidopsis oxidizes intermediates of leucine and valine catabolism (2001), Plant Physiol., 126, 601-612.
Organisms: Arabidopsis thaliana
Natural substrates and products: isovaleryl-CoA + acceptor -> 3-methylcrotonyl-CoA + reduced acceptor
Substrates and products: 2-methyl-hexanoyl-CoA + acceptor -> 2-methylhex-2-enoyl-CoA + reduced acceptor (4% relative activity to isovaleryl-CoA); 2-methylpalmitoyl-CoA + acceptor -> 2-methylhexadec-2-enoyl-CoA + reduced acceptor (7% relative activity to isovaleryl-CoA); 2-methylpalmitoyl-CoA + acceptor -> 2-methylhexadec-2-enoyl-CoA + reduced acceptor (minor activity); hexanoyl-CoA + acceptor -> hex-2-enoyl-CoA + reduced acceptor (weak activity); isobutyryl-CoA + acceptor -> 2-methylpropanoyl-CoA + reduced acceptor (20% relative activity to isovaleryl-CoA); isobutyryl-CoA + acceptor -> 2-methylpropanoyl-CoA + reduced acceptor (the activity with isobutyryl-CoA implies an additional role of the enzyme in the catabolism of valine); isovaleryl-CoA + acceptor -> 3-methylcrotonyl-CoA + reduced acceptor (isovaleryl-CoA is the preferred substrate); octanoyl-CoA + acceptor -> oct-2-enoyl-CoA + reduced acceptor (7% relative activity to isovaleryl-CoA)
Inhibitors (-): sucrose (inhibits promoter activity)
KM: 0.05 mM for isovaleryl-CoA; 0.5 mM for isobutyryl-CoA
Localisation: mitochondrion
Subunits: ? * 43000, SDS-PAGE
Molecular weight: 43000 Da (? * 43000, SDS-PAGE); 87000-107000 Da (gel filtration)
Cloning: expressed in Escherichia coli

Volchenboum, S.L.; Mohsen, A.W.A.; Kim, J.J.P.; Vockley, J. Arginine 387 of human isovaleryl-CoA dehydrogenase plays a crucial role in substrate/product binding (2001), Mol. Genet. Metab., 74, 226-237.
Organisms: Homo sapiens
Natural substrates and products: isovaleryl-CoA + acceptor -> 3-methylcrotonyl-CoA + reduced acceptor; R387 has an important role in anchoring the substrate
Substrates and products: isovaleryl-CoA + acceptor -> 3-methylcrotonyl-CoA + reduced acceptor (electron acceptor: electron-transferring flavoprotein)
KM: 0.0015 mM for isovaleryl-CoA (wild-type); 0.0203 mM for isovaleryl-CoA (mutant R387K); 0.0756 mM for isovaleryl-CoA (mutant R387A); 0.195 mM for isovaleryl-CoA (mutant R387Q); 0.9 mM for isovaleryl-CoA (mutant R387E)
Variants: L383R/R387A (has no detectable activity in crude cellular extracts); R387A (enzyme activity detected, the mutant is less able than the mutant R387K to properly form the charge-transfer complex intermediate); R387E (enzyme activity detected, the mutant is less able than the mutant R387K to properly form the charge-transfer complex intermediate); R387K (enzyme activity detected, the mutant is able to form the charge-transfer complex intermediate with similar efficiency to wild-type); R387Q (enzyme activity detected, the mutant is less able than the mutant R387K to properly form the charge-transfer complex intermediate)
Cloning: expression of normal and mutant enzymes in Escherichia coli
Purification: using bacterial lysates through centrifugation, filtration through an Acrodisc filter, chromatography on a XK16/20 DEAE fast-flow column and hydroxyapatite resin column

Nasser, I.; Mohsen, A.W.; Jelesarov, I.; Vockley, J.; Macheroux, P.; Ghisla, S. Thermal unfolding of medium-chain acyl-CoA dehydrogenase and iso(3)valeryl-CoA dehydrogenase: study of the effect of genetic defects on enzyme stability (2004), Biochim. Biophys. Acta, 1690, 22-32.
Organisms: Homo sapiens
Natural substrates and products: isovaleryl-CoA + electron transfer protein -> 3-methylcrotonyl-CoA + reduced electron transfer protein; physiological implications of enzyme mutations and deficiency
Cofactors: flavin
Inhibitors (-): 2-aza-isovaleryl-CoA (substrate analogue)
Variants: A282V (site-directed mutagenesis, severely affected interaction between enzyme and flavin cofactor, about 40% reduced activity compared to the wild-type enzyme)
pH optimum: 7.5 (assay at)
Thermal stability: thermal unfolding analysis; 48.2 °C (melting point of mutant A282V without bound ligand); 48.5 °C (melting point of mutant A282V with isovaleryl-CoA bound); 48.6 °C (melting point of mutant A282V with 2-aza-isovaleryl-CoA bound); 50.5 °C (melting point of wild-type enzyme without bound ligand); 50.9 °C (melting point of wild-type enzyme with 2-aza-isovaleryl-CoA bound); 55.4 °C (melting point of wild-type enzyme with isovaleryl-CoA bound)
Cloning: expression of wild-type and mutant enzyme in Escherichia coli
Names used: i3VD; iso(3)valeryl-CoA dehydrogenase

Tajima, G.; Sakura, N.; Yofune, H.; Dwi Bahagia Febriani, A.; Nishimura, Y.; Sakamoto, A.; Ono, H.; Shigematsu, Y.; Kobayashi, M. Establishment of a practical enzymatic assay method for determination of isovaleryl-CoA dehydrogenase activity using high-performance liquid chromatography (2005), Clin. Chim. Acta, 353, 193-199.
Organisms: Homo sapiens
Natural substrates and products: isovaleryl-CoA + acceptor -> 3-methylcrotonyl-CoA + reduced acceptor
Substrates and products: isovaleryl-CoA + phenazine methosulfate -> 3-methylcrotonyl-CoA + reduced phenazine methosulfate
Cofactors: FAD
KM: kinetics
Specific activity: enzyme assay development and optimization
Source tissue: blood (peripheral); lymphocyte
pH optimum: 7 (assay at)
Temperature optimum: 37 °C (assay at)
Application: diagnostics (enzyme activity assay development for determination of isovaleric acidemia in newborn disorder screening)

Goetzman, E.S.; Mohsen, A.W.; Prasad, K.; Vockley, J. Convergent evolution of a 2-methylbutyryl-CoA dehydrogenase from isovaleryl-CoA dehydrogenase in Solanum tuberosum (2005), J. Biol. Chem., 280, 4873-4879.
Organisms: Homo sapiens, Solanum tuberosum
Protein: IVD (Q9FS87) (isozyme IVD2) [Solanum tuberosum]
Natural substrates and products: isovaleryl-CoA + electron transfer protein -> 3-methylcrotonoyl-CoA + reduced electron transfer protein [Homo sapiens]; isovaleryl-CoA + electron transfer protein -> 3-methylcrotonyl-CoA + reduced electron transfer protein [Solanum tuberosum]
Substrates and products: 2-methylbutanoyl-CoA + acceptor -> 2-methylbut-2-enoyl-CoA + reduced acceptor (low activity with the wild-type and mutant L95V/A99V/L103V/L370M/G374A) [Homo sapiens]; butyryl-CoA + acceptor -> but-2-enoyl-CoA + reduced acceptor [Homo sapiens]; butyryl-CoA + acceptor -> but-2-enoyl-CoA + reduced acceptor (low activity) [Solanum tuberosum]; hexanoyl-CoA + acceptor -> hex-2-enoyl-CoA + reduced acceptor (low activity) [Solanum tuberosum]; isovaleryl-CoA + electron transfer protein -> 3-methylcrotonyl-CoA + reduced electron transfer protein (best substrate) [Solanum tuberosum]; substrate specificity of wild-type and mutant enzymes [Homo sapiens]; octanoyl-CoA + acceptor -> oct-2-enoyl-CoA + reduced acceptor (very low activity) [Solanum tuberosum]; valeryl-CoA + acceptor -> pent-2-enoyl-CoA + reduced acceptor [Homo sapiens]; valeryl-CoA + acceptor -> pent-2-enoyl-CoA + reduced acceptor (low activity) [Solanum tuberosum]
Cofactors: electron transfer protein [Homo sapiens, Solanum tuberosum]
KM: 0.0013 mM for isovaleryl-CoA (per tetramer, recombinant enzyme, 32°C) [Solanum tuberosum]
kcat: 0.98 s-1 for isovaleryl-CoA (per tetramer, recombinant enzyme, 32°C) [Solanum tuberosum]
Specific activity: 0.0003 µmol/min/mg (recombinant mutant L95V/A99V/L103V/L370M/G374A, substrate 2-methylbutanoyl-CoA) [Homo sapiens]; 0.0011 µmol/min/mg (recombinant mutant L370M/G374A, substrate 2-methylbutanoyl-CoA) [Homo sapiens]; 0.0043 µmol/min/mg (recombinant wild-type enzyme, substrate 2-methylbutanoyl-CoA) [Homo sapiens]; 0.0114 µmol/min/mg (recombinant mutant L370M/G374A, substrate butyryl-CoA) [Homo sapiens]; 0.0152 µmol/min/mg (recombinant wild-type enzyme, substrate butyryl-CoA) [Homo sapiens]; 0.0239 µmol/min/mg (recombinant mutant L370M/G374A, substrate valeryl-CoA) [Homo sapiens]; 0.0364 µmol/min/mg (recombinant wild-type enzyme, substrate valeryl-CoA) [Homo sapiens]; 0.0371 µmol/min/mg (recombinant mutant L370M/G374A, substrate isovaleryl-CoA) [Homo sapiens]; 0.0754 µmol/min/mg (recombinant wild-type enzyme, substrate isovaleryl-CoA) [Homo sapiens]
Source tissue: sprout [Solanum tuberosum]; tuber [Solanum tuberosum]
Variants: L370M/G374A (site-directed mutagenesis, substrate specificity similar to the wild-type enzyme, reduced activity) [Homo sapiens]; L95V/A99V/L103V (site-directed mutagenesis, inactive mutant) [Homo sapiens]; L95V/A99V/L103V/L370M/G374A (site-directed mutagenesis, substitutions in the human enzyme mimick the potato isovaleryl-CoA dehydrogenase isozyme 1, which shows major 2-methylbutyryl-CoA dehydrogenase activity and rather belongs to EC 1.3.99.12, the mutant enzymes shows modified substrate specificty and also exhibits highest activity with 2-methylbutanoyl-CoA, molecular modeling of the active site) [Homo sapiens]
Subunits: tetramer (4 * 50000, about, recombinant enzyme, SDS-PAGE) [Solanum tuberosum]
Molecular weight: 50000 Da (4 * 50000, about, recombinant enzyme, SDS-PAGE) [Solanum tuberosum]; 146000 Da (recombinant enzyme, gel filtration) [Homo sapiens, Solanum tuberosum]
Temperature optimum: 32 °C (assay at) [Solanum tuberosum]
Cloning: expression in Escherichia coli [Solanum tuberosum]; expression of wild-type and mutants in Escherichia coli strain JM105 [Homo sapiens]
Purification: partially from tuber, recombinant from Escherichia coli to over 90% purity [Solanum tuberosum]; recombinant from Escherichia coli to over 90% purity [Homo sapiens]
Names used: IVD [Homo sapiens, Solanum tuberosum]; SBCAD [Homo sapiens]; short/branched chain acyl-CoA dehydrogenase [Homo sapiens]

Goetzman, E.S.; He, M.; Nguyen, T.V.; Vockley, J. Functional analysis of acyl-CoA dehydrogenase catalytic residue mutants using surface plasmon resonance and circular dichroism (2006), Mol. Genet. Metab., 87, 232-242.
Organisms: Homo sapiens
Protein: expressed in Escherichia coli
Variants: E254G (no activity, mutant enzyme is unable to form a charge-transfer complex with substrate/product. The CD spectra indicate a perturbation of the flavin environment)

Lin, W.D.; Wang, C.H.; Lee, C.C.; lai, C.C.; Tsai, Y.; Tsai, F.J. Genetic mutation profile of isovaleric acidemia patients in Taiwan (2007), Mol. Genet. Metab., 90, 134-139.
Organisms: Homo sapiens
Protein: genetic mutation profile of isovaleric acidemia patients in Taiwan
Natural substrates and products: isovaleric acidemia is a rare recessive autosomal disorder, caused by isovaleryl-CoA dehydrogenase (IVD) deficiency
Source tissue: blood (genetic mutation profile of isovaleric acidemia patients in Taiwan)
Variants: C30Y (isovaleric acidemia is a rare recessive autosomal disorder, caused by isovaleryl-CoA dehydrogenase (IVD) deficiency. Molecular analysis of their IVD gene reveals six mutation profiles: R21H, R363C, H100R, S97F, C30Y and Y371C (common recurring missense mutation)); H100R (isovaleric acidemia is a rare recessive autosomal disorder, caused by isovaleryl-CoA dehydrogenase (IVD) deficiency. Molecular analysis of their IVD gene reveals six mutation profiles: R21H, R363C, H100R, S97F, C30Y and Y371C (common recurring missense mutation)); R21H (isovaleric acidemia is a rare recessive autosomal disorder, caused by isovaleryl-CoA dehydrogenase (IVD) deficiency. Molecular analysis of their IVD gene reveals six mutation profiles: R21H, R363C, H100R, S97F, C30Y and Y371C (common recurring missense mutation)); R363C (isovaleric acidemia is a rare recessive autosomal disorder, caused by isovaleryl-CoA dehydrogenase (IVD) deficiency. Molecular analysis of their IVD gene reveals six mutation profiles: R21H, R363C, H100R, S97F, C30Y and Y371C (common recurring missense mutation)); S97F (isovaleric acidemia is a rare recessive autosomal disorder, caused by isovaleryl-CoA dehydrogenase (IVD) deficiency. Molecular analysis of their IVD gene reveals six mutation profiles: R21H, R363C, H100R, S97F, C30Y and Y371C (common recurring missense mutation)); Y371C (isovaleric acidemia is a rare recessive autosomal disorder, caused by isovaleryl-CoA dehydrogenase (IVD) deficiency. Molecular analysis of their IVD gene reveals six mutation profiles: R21H, R363C, H100R, S97F, C30Y and Y371C (common recurring missense mutation))

Yamashita, N.; Sakamoto, K.; Yamada, O.; Akita, O.; Nishimura, A. The promoter activity of isovaleryl-CoA dehydrogenase-encoding gene (ivdA) from Aspergillus oryzae is strictly repressed by glutamic acid (2007), Biosci. Biotechnol. Biochem., 71, 1561-1563.
Organisms: Aspergillus oryzae
Protein: AoivdA (Q75N94)
Substrates and products: isovaleryl-CoA + acceptor -> 3-methylcrotonyl-CoA + reduced acceptor
Cofactors: FAD (flavoenzyme)
Activators (+): Dextrin (1.15% dextrin stimulates activity); L-isoleucine (1% L-isoleucine stimulates activity); L-leucine (1% L-leucine stimulates activity); L-valine (1% L-valine stimulates activity)
Inhibitors (-): D-glucose (0.15% D-glucose represses transcription); L-arginine (1% L-arginine represses transcription); L-glutamate (IVD transcription is strongly repressed by L-glutamate)
Localisation: mitochondrion
Names used: IVD

Lee, Y.W.; Lee, D.H.; Vockley, J.; Kim, N.D.; Lee, Y.K.; Ki, C.S. Different spectrum of mutations of isovaleryl-CoA dehydrogenase (IVD) gene in Korean patients with isovaleric acidemia (2007), Mol. Genet. Metab., 92, 71-77.
Organisms: Homo sapiens
Protein: IVD (P26440)
Substrates and products: isovaleryl-CoA + acceptor -> 3-methylcrotonyl-CoA + reduced acceptor
Source tissue: lymphocyte
Variants: F350V (mutation is involved in isovaleric acidemia, no enzyme activity); R21L (mutation is involved in isovaleric acidemia, no enzyme activity); S249G (mutation is involved in isovaleric acidemia, no enzyme activity)
Application: medicine (isovaleric acidemia is caused by isovaleryl-CoA dehydrogenase deficiency)
Names used: IVD

Foerster-Fromme, K.; Jendrossek, D. Biochemical characterization of isovaleryl-CoA dehydrogenase (LiuA) of Pseudomonas aeruginosa and the importance of liu genes for a functional catabolic pathway of methyl-branched compounds (2008), FEMS Microbiol. Lett., 286, 78-84.
Organisms: Pseudomonas aeruginosa
Protein: gene liuA as part of the liuABCDE gene cluster
Natural substrates and products: isovaleryl-CoA + 2,6-dichlorophenolindophenol -> ? (high substrate specificity); the enzyme is required in the leucine/isovalerate utilization, Liu, pathway for growth of Pseudomonas aeruginosa on acyclic terpene alcohols (citronellol) and on other methyl-branched compounds such as leucine or isovalerate, Liu proteins in metabolism of methyl-branched compounds, overview
Substrates and products: butyryl-CoA + 2,6-dichlorophenolindophenol -> ? (high substrate specificity); no activity of LiuA with isobutyryl-CoA, 3-hydroxybutyryl-CoA, octanoyl-CoA, citronellyl-CoA or 5-methyl-hex-4-enoyl-CoA
Cofactors: 2,6-dichlorophenolindophenol; FAD
KM: 0.0023 mM for isovaleryl-CoA (pH 7.5, 30°C, recombinant enzyme)
Variants: construction of insertion mutants, which show completely impaired growth on all acyclic terpenes tested, i.e.citronellol, geraniol, sodium salts of citronellate and geranylate, and on leucine and isovalerate, phenotype, overview
Subunits: tetramer (4 * 41000, recombinant LiuA, SDS-PAGE, 4 * 44000, LiuA, sequence calculation)
Molecular weight: 41000 Da (4 * 41000, recombinant LiuA, SDS-PAGE, 4 * 44000, LiuA, sequence calculation); 44000 Da (4 * 41000, recombinant LiuA, SDS-PAGE, 4 * 44000, LiuA, sequence calculation); 163000 Da (recombinant enzyme, gel filtration)
pH optimum: 7.5 (assay at)
Temperature optimum: 30 °C (assay at)
Cloning: expression of liuA in Escherichia coli strain Rosetta 2 (DE3), subcloning in Escherichia coli strain JM109
Purification: recombinant LiuA from Escherichia coli
Names used: acyl-CoA dehydrogenase; LiuA

Bonilla Guerrero, R.; Wolfe, L.A.; Payne, N.; Tortorelli, S.; Matern, D.; Rinaldo, P.; Gavrilov, D.; Melan, M.; He, M.; Steinberg, S.J.; Raymond, G.V.; Vockley, J.; Gibson, K.M. Essential fatty acid profiling for routine nutritional assessment unmasks adrenoleukodystrophy in an infant with isovaleric acidaemia (2008), J. Inherit. Metab. Dis., 31, S453-456.
Organisms: Homo sapiens
Protein: IVD (P26440)
Source tissue: blood; fibroblast; leukocyte
Variants: G375A (c.1124G>A, potentially disease-associated allele); IVS234+85insTT (potentially disease-associated allele)
Application: medicine (isovaleric acidaemia, caused by isovaleryl coenzyme A dehydrogenase deficiency, is an autosomal-recessive disorder of L-leucine catabolism)
Names used: isovaleric-CoA dehydrogenase; IVD

Yamauchi, N. The pathway of leucine to mevalonate in halophilic archaea: efficient incorporation of leucine into isoprenoidal lipid with the involvement of isovaleryl-CoA dehydrogenase in Halobacterium salinarum (2010), Biosci. Biotechnol. Biochem., 74, 443-446.
Organisms: Halobacterium salinarum, Halobacterium salinarum NRC34001
Function: metabolism (isovaleryl-CoA dehydrogenase is an important enzyme in branched chain amino acid metabolism. The pathway of leucine to mevalonate in halophilic archaea involves efficient incorporation of leucine into isoprenoidal lipid with the requirement of isovaleryl-CoA dehydrogenase in Halobacterium salinarum, overview) [Halobacterium salinarum]; physiological function (IVD catalyzes the stereospecific conversion of the diastereotopic methyl group of leucine to isoprenoidal lipids) [Halobacterium salinarum]

Urano, K.; Daimon, T.; Banno, Y.; Mita, K.; Terada, T.; Shimizu, K.; Katsuma, S.; Shimada, T. Molecular defect of isovaleryl-CoA dehydrogenase in the skunk mutant of silkworm, Bombyx mori (2010), FEBS J., 277, 4452-4463.
Organisms: Bombyx mori, Bombyx mori c108T, Bombyx mori p50T
Protein: ivd (B5UB85) [Bombyx mori, Bombyx mori c108T, Bombyx mori p50T]
Substrates and products: activity measurement using an acyl-CoA substrate and 2,6-dichloroindophenol as an electron acceptor, with phenazinemethosulfate as an intermediate electron carrier [Bombyx mori, Bombyx mori p50T, Bombyx mori c108T]
Cofactors: FAD [Bombyx mori]
Function: metabolism (IVD acts in the third step of leucine degradation) [Bombyx mori]; a G376V molecular defect of isovaleryl-CoA dehydrogenase, IVD, causes IVD deficiency which is responsible for the isovaleric acid-emanating skunk mutant odorous phenotype with prepupal lethality of the silkworm, molecular modelling, overview. The sku larvae begins emanating isovaleric acid odour from the first day after hatching, but does not show any signs of developmental abnormality until the onset of spinning. The mutants start spinning after the normal duration of the final instar, 6-8 days, but stop after a short time and develop a very thin cocoon. They eventually die without becoming pupae in about a week after spinning [Bombyx mori]
Variants: G376V (the mutation has negative effects on FAD-binding or on monomer-monomer interactions of the skunk mutant enzyme, like in strain a85, the mutant shows a odorous phenotype with prepupal lethality) [Bombyx mori]
pH optimum: 8 (assay at) [Bombyx mori]
Temperature optimum: 25 °C (assay at) [Bombyx mori]
Cloning: IVD gene, DNA and amino acid sequence deteremination and analysis, alignment of BmIVD with all 11 human acyl-CoA dehydrogenase family members, overview. Expression of wild-type BmIVD and sku-type BmIVD in Spodoptera frugiperda Sf9 cells via transfection with baculovrius [Bombyx mori]
Names used: IVD [Bombyx mori]

Araujo, W.L.; Ishizaki, K.; Nunes-Nesi, A.; Larson, T.R.; Tohge, T.; Krahnert, I.; Witt, S.; Obata, T.; Schauer, N.; Graham, I.A.; Leaver, C.J.; Fernie, A.R. Identification of the 2-hydroxyglutarate and isovaleryl-CoA dehydrogenases as alternative electron donors linking lysine catabolism to the electron transport chain of Arabidopsis mitochondria (2010), Plant Cell, 22, 1549-1563.
Organisms: Arabidopsis thaliana, Arabidopsis thaliana Col ecotype
Protein: IVD (Q9SWG0) (gene ivdh) [Arabidopsis thaliana, Arabidopsis thaliana Col ecotype]
Function: responses of Arabidopsis thaliana mutants deficient in the expression of isovaleryl-CoA dehydrogenase and 2-hydroxyglutarate dehydrogenase to extended darkness and other environmental stresses, phenotype, overview. Isovaleryl-CoA dehydrogenase is the more critical for alternative respiration. Both isovaleryl-CoA dehydrogenase and 2-hydroxyglutarate dehydrogenase act as electron donors to the ubiquinol pool via an electron-transfer flavoprotein/electron-transfer flavoprotein:ubiquinone oxidoreductase-mediated route [Arabidopsis thaliana]; physiological function (involvement of ivdh in phytol degradation during dark-Induced starvation) [Arabidopsis thaliana]
Localisation: mitochondrion [Arabidopsis thaliana]
Source tissue: leaf [Arabidopsis thaliana]
Variants: construction of T-DNA mutant line GK756G02, an enzyme-deficient mutant with full-length ORFs including stop codons of IVDH, phenotype, overview [Arabidopsis thaliana]
Cloning: gene ivdh, expression analysis and metabolic profiling [Arabidopsis thaliana]
Names used: IVDH [Arabidopsis thaliana]

Gu, L.; Jones, A.D.; Last, R.L. Broad connections in the Arabidopsis seed metabolic network revealed by metabolite profiling of an amino acid catabolism mutant (2010), Plant J., 61, 579-590.
Organisms: Arabidopsis thaliana, Arabidopsis thaliana Landsberg erecta
Protein: IVD (Q9SWG0) (gene atIVD) [Arabidopsis thaliana, Arabidopsis thaliana Landsberg erecta]
Function: impaired branched chain amino acid catabolic enzyme isovaleryl-CoA dehydrogenase causes a metabolic syndrome with increased seed homomethionine and isovaleroyloxypropyl-glucosinolate, along with reduced 3-benzoyloxypropyl-glucosinolate, a diverse set of metabolites is affected in the ivd1 mutants, complementary metabolite profiling analysis, overview [Arabidopsis thaliana]
Source tissue: seed [Arabidopsis thaliana]

Liu, X.; Wu, L.; Deng, G.; Chen, G.; Li, N.; Chu, X.; Li, D. Comparative studies of acyl-CoA dehydrogenases for monomethyl branched chain substrates in amino acid metabolism (2013), Bioorg. Chem., 47, 1-8.
Organisms: Rattus norvegicus
Protein: Ivd (P12007)
Natural substrates and products: isovaleryl-CoA + electron-transfer flavoprotein -> 3-methylcrotonyl-CoA + reduced electron-transfer flavoprotein; the enzyme catalyzes the dehydrogenation of monomethyl branched-chain fatty acid thioester derivatives
Substrates and products: (S)-2-methylbutyryl-CoA + electron-transfer flavoprotein -> 2-methylcrotonyl-CoA + reduced electron-transfer flavoprotein; butyryl-CoA + electron-transfer flavoprotein -> crotonyl-CoA + reduced electron-transfer flavoprotein; hexanoyl-CoA + electron-transfer flavoprotein -> hex-2-enoyl-CoA + reduced electron-transfer flavoprotein; broader substrate specificity, overview. The enzyme is also active with octanoyl-CoA, decanoyl-CoA, and dodecanoyl-CoA. No activity with isobutyryl-CoA and myristoyl-CoA, with DCIPIP and phenazine methosulfate as second electron acceptors
Cofactors: electron transferring flavoprotein
KM: 0.0019 mM for (S)-2-methylbutyryl-CoA (wild-type enzyme, pH 7.4, 37°C); 0.0029 mM for isovaleryl-CoA (wild-type enzyme, pH 7.4, 37°C); 0.0031 mM for isovaleryl-CoA (mutabt IVD E254G/G375E, pH 7.4, 37°C); 0.0035 mM for (S)-2-methylbutyryl-CoA (mutant IVD G375E, pH 7.4, 37°C); 0.0038 mM for isovaleryl-CoA (mutant IVD G375E, pH 7.4, 37°C)
kcat: 0.17 s-1 for isovaleryl-CoA (mutant IVD G375E, pH 7.4, 37°C); 0.3 s-1 for (S)-2-methylbutyryl-CoA (wild-type enzyme and mutant IVD G375E, pH 7.4, 37°C); 0.32 s-1 for isovaleryl-CoA (mutabt IVD E254G/G375E, pH 7.4, 37°C); 1.5 s-1 for isovaleryl-CoA (wild-type enzyme, pH 7.4, 37°C)
kcat/KM: 0.045 mM-1 s-1 for isovaleryl-CoA (mutant IVD G375E, pH 7.4, 37°C); 0.086 mM-1 s-1 for (S)-2-methylbutyryl-CoA (mutant IVD G375E, pH 7.4, 37°C); 0.1 mM-1 s-1 for isovaleryl-CoA (mutabt IVD E254G/G375E, pH 7.4, 37°C); 0.16 mM-1 s-1 for (S)-2-methylbutyryl-CoA (wild-type enzyme, pH 7.4, 37°C); 0.53 mM-1 s-1 for isovaleryl-CoA (wild-type enzyme, pH 7.4, 37°C)
Function: evolution (the enzyme belongs to acyl-CoA dehydrogenase (ACD) family)
Localisation: mitochondrion
Variants: E254G (site-directed mutagenesis, inactive mutant); E254G/G375E (site-directed mutagenesis, shows no activity with (S)-2-methylbutyryl-CoA in contrast to the wild-type enzyme, reduced activity compared to the wild-type enzyme); G375E (site-directed mutagenesis, reduced activity compared to the wild-type enzyme)
pH optimum: 7.4 (assay at)
Temperature optimum: 37 °C (assay at)
Cloning: DNA and amino acid sequence determination and comparison, expression in Escherichia coli strain BL21(DE3)
Names used: IVD

Luis, P.B.; Ruiter, J.P.; Ijlst, L.; Tavares de Almeida, I.; Duran, M.; Mohsen, A.W.; Vockley, J.; Wanders, R.J.; Silva, M.F. Role of isovaleryl-CoA dehydrogenase and short branched-chain acyl-CoA dehydrogenase in the metabolism of valproic acid: implications for the branched-chain amino acid oxidation pathway (2011), Drug Metab. Dispos., 39, 1155-1160.
Organisms: Rattus norvegicus
Protein: Ivd (P12007)
Natural substrates and products: isovaleryl-CoA + FAD -> 3-methylcrotonyl-CoA + FADH2
Substrates and products: isovaleryl-CoA + FAD -> 3-methylcrotonyl-CoA + FADH2 (with ferrocenium hexafluorophosphate as second electron acceptor)
Cofactors: FAD
Inhibitors (-): valproyl-CoA (competitive); valproyl-dephosphoCoA (competitive)
Ki: inhibition kinetics, overview; 0.074 mM for valproyl-CoA (versus isovaleryl-CoA, pH 8.0, 37°C); 0.17 mM for valproyl-dephosphoCoA (versus isovaleryl-CoA, pH 8.0, 37°C)
KM: 0.125 mM for isovaleryl-CoA (pH 8.0, 37°C)
Localisation: mitochondrion
pH optimum: 8 (assay at)
Temperature optimum: 37 °C (assay at)
Names used: IVD

Bei, F.; Sun, J.H.; Yu, Y.G.; Jia, J.; Zheng, Z.J.; Fu, Q.H.; Cai, W. Two novel isovaleryl-CoA dehydrogenase gene mutations in a Chinese infant (2013), Gene, 524, 396-400.
Organisms: Homo sapiens
Natural substrates and products: isovaleryl-CoA + FAD -> 3-methylcrotonyl-CoA + FADH2
Cofactors: FAD
Function: malfunction (deficiency in isovaleryl-CoA dehydrogenase causes isovaleric acidemia, a rare inherited metabolic disease)
Localisation: mitochondrion
Variants: I199M (naturally occuring missense mutation in a Chinese infant, G39A genotype, phenotype, overview); W13X (naturally occuring missense mutation in a Chinese infant, C597G genotype, phenotype, overview. The mutation may destabilize the IVD monomer structure and affect the interaction between IVD and flavin adenine dinucleotide)

Mohsen, A.W.; Vockley, J. Kinetic and spectral properties of isovaleryl-CoA dehydrogenase and interaction with ligands (2015), Biochimie, 108, 108-119 .
Organisms: Homo sapiens
Protein: IVD (P26440)
Substrates and products: isovaleryl-CoA + electron transfer protein -> 3-methylcrotonoyl-CoA + reduced electron transfer protein (acceptor porcine electron transfer protein)
Inhibitors (-): RYATLPNIMKAK (twelvemer peptide representing the electron transfer protein docking peptide, ETF betaArg191-betaLys202, competitively inhibits the enzyme reaction when electron transfer protein is used as the electron acceptor)
Ki: 1.5 mM for RYATLPNIMKAK (pH 8.0, 30°C)
KM: 0.001 mM for isovaleryl-CoA (pH 8.0, 30°C, calculated per monomer); 0.002 mM for electron transfer protein (pH 8.0, 30°C, calculated per monomer)
kcat/KM: 4300 mM-1 s-1 for isovaleryl-CoA (pH 8.0, 30°C, calculated per monomer)
Localisation: mitochondrion
Variants: Y166F (mutation does not block enzyme interaction with the electron transfer protein)
Cloning: expression in Escherichia coli
Names used: IVD

Yamauchi, N.; Tanoue, R. Deuterium incorporation experiments from (3R)- and (3S)-[3-2H]leucine into characteristic isoprenoidal lipid-core of halophilic archaea suggests the involvement of isovaleryl-CoA dehydrogenase (2017), Biosci. Biotechnol. Biochem., 81, 2062-2070 .
Organisms: Halobacterium salinarum
Natural substrates and products: isovaleryl-CoA + electron-transfer flavoprotein -> 3-methylcrotonyl-CoA + reduced electron-transfer flavoprotein
Substrates and products: isovaleryl-CoA + electron-transfer flavoprotein -> 3-methylcrotonyl-CoA + reduced electron-transfer flavoprotein (reaction via an alpha,beta-dehydrogenation step)
Cofactors: electron transferring flavoprotein (ETF)
Function: evolution (isovaleryl-CoA dehydrogenase (and its corresponding gene) is widely distributed in mammals, plants, and bacteria. This enzyme belongs to the acyl-CoA dehydrogenase family, which are responsible for hydrogen transfer in flavoproteins); metabolism (involvement of isovaleryl-CoA dehydrogenase in leucine conversion to isoprenoid lipid in halophilic archaea, involvement of the leucine-to-mevalonate pathway, especially isovaleryl-CoA dehydrogenase, in the production of 3-methylcrotonyl-CoA. Branched amino acids are metabolized to mevalonate in archaea in a manner similar to other organisms, metabolic pathway overview); the enzyme reactions stereochemical course is anti-elimination

Karim, R.M. Identification of isovaleryl-CoA dehydrogenase catalytic residue in Paracoccus denitrificans PD1222 (2020), Plant Arch., 20, 3091-3096 .
Organisms: Paracoccus denitrificans, Paracoccus denitrificans Pd1222
Protein: Pden_3633 (A1B856) [Paracoccus denitrificans, Paracoccus denitrificans Pd1222]
Natural substrates and products: isovaleryl-CoA + electron-transfer flavoprotein -> 3-methylcrotonyl-CoA + reduced electron-transfer flavoprotein [Paracoccus denitrificans, Paracoccus denitrificans Pd1222]
Cofactors: electron transferring flavoprotein (ETF) [Paracoccus denitrificans]
Function: residue E246 is the predicted active site catalytic residue of the enzyme [Paracoccus denitrificans]
Variants: E246Q (site-directed mutagenesis, the recombinant IVDH enzyme mutant is obtained as an apoprotein, the protein is fully reconstituted by incubation with flavin adenine dinucleotide (FAD) at a ratio 1:20 (IVDH: FAD) molar excess. The reconstituted E246Q IVDH has no activity for isovaleryl-CoA. The mutant IVDH is unable to form charge transfer complex as a result of altering catalytic residue E246) [Paracoccus denitrificans]
pH optimum: 7.5 (assay at) [Paracoccus denitrificans]
Temperature optimum: 30 °C (assay at) [Paracoccus denitrificans]
Cloning: gene Pden_3633, located on chromosome 2, recombinant expression of Strep-tagged wild-type and mutant enzymes in Escherichia coli strain BL21(DE3) [Paracoccus denitrificans]
Purification: recombinant Strep-tagged wild-type and mutant enzymes from Escherichia coli strain BL21(DE3) by affinity chromatography [Paracoccus denitrificans]
Renaturation: the recombinant IVDH enzyme mutant E246Q is obtained as an apoprotein, the protein is fully reconstituted to the holoprotein by incubation with flavin adenine dinucleotide (FAD) at a ratio 1:20 (IVDH: FAD) molar excess. The reconstituted E246Q IVDH has no activity for isovaleryl-CoA [Paracoccus denitrificans]
Names used: IVDH [Paracoccus denitrificans]; Pden_3633 [Paracoccus denitrificans]

Hirota, T.; Izumi, M.; Wada, S.; Makino, A.; Ishida, H. Vacuolar protein degradation via autophagy provides substrates to amino acid catabolic pathways as an adaptive response to sugar starvation in Arabidopsis thaliana (2018), Plant Cell Physiol., 59, 1363-1376 .
Organisms: Arabidopsis thaliana, Arabidopsis thaliana Col-0
Protein: IVD (Q9SWG0) [Arabidopsis thaliana, Arabidopsis thaliana Col-0]
Natural substrates and products: isovaleryl-CoA + electron-transfer flavoprotein -> 3-methylcrotonyl-CoA + reduced electron-transfer flavoprotein [Arabidopsis thaliana, Arabidopsis thaliana Col-0]
Cofactors: electron transferring flavoprotein (ETF) [Arabidopsis thaliana]
Function: malfunction (during sugar starvation arising from the exposure of wild-type plants to darkness, autophagic transport of chloroplast stroma, which contains most of the proteins in a leaf, into the vacuolar lumen is induced within 2 days. During this time, the level of soluble proteins, primarily Rubisco (ribulose-1,5-bisphosphate carboxylase/oxygenase), decreases and the amount of free amino acid increases. In dark-treated autophagy-defective (atg) mutants, the decrease of soluble proteins is suppressed, which results in the compromised release of basic amino acids, branched-chain amino acids (BCAAs) and aromatic amino acids. The impairment of BCAA catabolic pathways in the knockout mutants of the electron transfer flavoprotein (ETF)/ETF:ubiquinone oxidoreductase (etfqo) complex and the electron donor protein isovaleryl-CoA dehydrogenase (ivdh) cause a reduced tolerance to dark treatment similar to that in the atg mutants. The enhanced accumulation of BCAAs in the ivdh and etfqo mutants during the dark treatment is reduced by additional autophagy deficiency. These results indicate that vacuolar protein degradation via autophagy serves as an adaptive response to disrupted photosynthesis by providing substrates to amino acid catabolic pathways, including BCAA catabolism mediated by IVDH and ETFQO. Knockout mutants atg10-1, atg5-1, and atg2-1, phenotypes, overview) [Arabidopsis thaliana]; metabolism (BCAA transaminase 2 (BCAT2) and the branched-chain alpha2-oxo acid dehydrogenase complex subunit E1A1 (BCKDH E1A1) are involved in BCAA catabolism by providing substrates to enzyme IVDH. During sugar starvation arising from the exposure of wild-type plants to darkness, autophagic transport of chloroplast stroma, which contains most of the proteins in a leaf, into the vacuolar lumen is induced within 2 days. During this time, the level of soluble proteins, primarily Rubisco (ribulose-1,5-bisphosphate carboxylase/oxygenase), decreases and the amount of free amino acid increases. Vacuolar protein degradation via autophagy serves as an adaptive response to disrupted photosynthesis by providing substrates to amino acid catabolic pathways, including BCAA catabolism mediated by IVDH and ETFQO, involving the isovaleryl-CoA dehydrogenase (ivdh). Autophagy and amino acid catabolism are important in the plant response to sugar starvation. Relationship between autophagy and amino acid catabolism via the ETF/ETFQO system, overview) [Arabidopsis thaliana]
Expression: up-regulated (transcript levels of BCAT2, BCKDH E1A1, IVDH and ETFQO are increased after the 2 days dark treatment in both the wild-type and the atg5-1 mutant) [Arabidopsis thaliana]
Localisation: chloroplast stroma [Arabidopsis thaliana]
Source tissue: leaf (mature) [Arabidopsis thaliana]
Variants: knockout mutants atg10-1, atg5-1, and atg2-1, as well as ivdh-1 and etfqo-1 mutants, phenotypes, overview. Dark-induced increases in specific amino acid levels are compromised in atg mutants. Comparison of the amino acid levels between ivdh-1 or etfqo-1 mutants and the wild-type shows that total amino acid levels increase similarly after the dark treatment among those plants, mainly caused by increases in the BCAAs, basic amino acids, aromatic amino acids and Asn. The dark-induced increase of Glu is suppressed in ivdh-1 and etfqo-1. Among the individual amino acids that do not increase in the dark-treated wild-type, the decrease in alanine levels is exacerbated in both ivdh-1 and etfqo-1. These results show the attenuation of BCAA catabolism in the mutants. The accumulation of BCAAs after 2 days of dark treatment is enhanced in ivdh-1 and etfqo-1 compared with to wild-type supporting the suggestion that BCAAs are catabolized via IVDH and the ETF/ETFQO system from an early period of dark treatment. The ivdh-1 and etfqo-1 mutations do not affect the dark-induced increases in the levels of basic amino acids (Lys, Arg, and His) and aromatic amino acids (Phe, Tyr, and Trp) compared with to wild-type plants [Arabidopsis thaliana]
Names used: IVD [Arabidopsis thaliana]; IVDH [Arabidopsis thaliana]